MNXR193066: reaction in the MetaNetX namespace

Reaction: NADH (MNXM10) + 2 H(+) (MNXM1) + O2 (MNXM735438) + aniline (MNXM741) = NH4(+) (MNXM729302) + catechol (MNXM731896) + NAD(+) (MNXM8)
Mass and charge balanced.
EC numbers: 1.14.12.M4

The same reaction in each source database:
- MetaCyc RXN-21357: aniline + dioxygen + NADH + 2 H+ => catechol + ammonium + NAD+
